# MAP3K3 (mitogen-activated protein kinase kinase kinase 3)

Organism: Homo sapiens
Source: PhosphoSitePlus regulatory sites

Modified sites with a known effect (5):
- S61 phosphorylation: ERRIIAFsRPVKYED | function: protein stabilization; ubiquitination | note: inhibits ubiquitination | PMID 37203562
- T294 phosphorylation: DYSDGRRtFPRIRRH | function: molecular association, regulation | protein binding: 14-3-3 beta (induced) | note: facilitated by phosphorylation of S526 | PMID 18308725
- T516 phosphorylation: GASKRLQtICMSGTG | domain Pkinase | function: enzymatic activity, induced | note: essential for MEKK3-mediated IKK-beta/NFkB activation | PMID 20068038
- S520 phosphorylation: RLQTICMsGTGMRSV | domain Pkinase | function: enzymatic activity, induced | note: essential for MEKK3-mediated IKK-beta/NFkB activation | PMID 20068038
- S526 phosphorylation: MSGTGMRsVTGTPYW | domain Pkinase | function: enzymatic activity, induced | process: transcription, altered | note: necessary for MEKK3 T294 phosphorylation and its interaction with 14-3-3beta; S526 functions in LPS-induced IL6 transcription. | PMID 16362041; 18308725

Protein type: EC 2.7.11.25; KINASE; Kinase, protein; Protein kinase, STE; Protein kinase, Ser/Thr (non-receptor)
UniProt: Q99759
